# N-Acetylhexosamine
KEGG compound C02711

[Properties]
  Formula: C8H15NO6
  Exact mass: 221.0899
  Mol weight: 221.2078

[Cross-references]
  PubChem: 5674
  ChEBI: 7203
  NIKKAJI: J2.739.632A
